MNXR118413: 3,7,3'-trimethylmyricetin 5'-O-methyltransferase

Reaction: S-adenosyl-L-homocysteine + H(+) + 3,7,3',5'-tetramethylmyricetin = S-adenosyl-L-methionine + 3,7,3'-trimethylmyricetin
Mass and charge balanced.
Compounds:
- S-adenosyl-L-homocysteine (MNXM1102167; chebi:57856), C14H20N6O5S, charge 0, SMILES NC1=NC=NC2=C1N=CN2[C@@H]1O[C@H](CSCC[C@H]([NH3+])C(=O)[O-])[C@@H](O)[C@H]1O
- H(+) (MNXM1; mnx:PROTON), H, charge 1, SMILES [H+]
- 3,7,3',5'-tetramethylmyricetin (MNXM62768; metacycM:CPD-14944), C19H18O8, charge 0, SMILES COC1=CC2=C(C(=O)C(OC)=C(C3=CC(OC)=C(O)C(OC)=C3)O2)C(O)=C1
- S-adenosyl-L-methionine (MNXM1363767; chebi:59789), C15H23N6O5S, charge 1, SMILES C[S+](CC[C@H]([NH3+])C(=O)[O-])C[C@H]1O[C@@H](N2C=NC3=C2N=CN=C3N)[C@H](O)[C@@H]1O
- 3,7,3'-trimethylmyricetin (MNXM62769; metacycM:CPD-14943), C18H16O8, charge 0, SMILES COC1=CC2=C(C(=O)C(OC)=C(C3=CC(O)=C(O)C(OC)=C3)O2)C(O)=C1
EC numbers: 2.1.1

The same reaction in each source database:
- MetaCyc RXN-13923 (3,7,3'-trimethylmyricetin 5'-O-methyltransferase): S-adenosyl-L-methionine + 3,7,3'-trimethylmyricetin => 3,7,3',5'-tetramethylmyricetin + S-adenosyl-L-homocysteine + H+
- ModelSEED rxn43963 (3,7,3'-trimethylmyricetin 5'-O-methyltransferase): S-Adenosyl-L-methionine + 3,7,3'-trimethylmyricetin = S-Adenosyl-homocysteine + H+ + 3,7,3',5'-tetramethylmyricetin
